# ThuR - Rhizobiales

Organism: Rhizobiales
Source: RegPrecise 3
Regulator type: Transcription factor
Regulation mode: repressor
Genomes: Rhizobium sp. NGR234 (7 genes); Brucella melitensis 16M (9 genes); Agrobacterium tumefaciens str. C58 (Cereon) (7 genes); Sinorhizobium meliloti 1021 (7 genes); Rhizobium etli CFN 42 (9 genes)
Most common sites: AATTGAAATCGATTTCAATT, AATTTAAAACGATTGGGCTA, TAGCCCAATCGTTTTAAATT, CAGCCAAACCGTTTTCGAAT, GATTGAAAGCGGTTTGGATT, AATCCAAACCGCTTTCAATC

Regulated gene orthologs, most conserved first:
- thuR (Putative trehalose utilization regulator ThuR, LacI family): 5 of 5 genomes (NGR_b23150, BMEII0946, Atu3337, SMb20324, RHE_PF00211)
- thuE (Putative trehalose ABC transporter, substrate-binding protein): 5 of 5 genomes (NGR_b23140, BMEII0945, Atu3338, SMb20325, RHE_PF00210)
- thuF (Putative trehalose ABC transporter, inner membrane protein): 5 of 5 genomes (NGR_b23130, BMEII0944, Atu3339, SMb20326, RHE_PF00209)
- thuG (Putative trehalose ABC transporter, inner membrane protein): 5 of 5 genomes (NGR_b23120, BMEII0942, Atu3340, SMb20327, RHE_PF00208)
- thuK (Putative trehalose ABC transporter, ATP-binding protein): 5 of 5 genomes (NGR_b23110, BMEII0941, Atu3341, SMb20328, RHE_PF00207)
- thuA (Trehalose utilization protein ThuA): 5 of 5 genomes (NGR_b23100, BMEII0939, Atu3342, SMb20329, RHE_PF00206)
- thuB (Trehalose utilization oxidoreductase protein ThuB): 5 of 5 genomes (NGR_b23090, BMEII0938, Atu3343, SMb20330, RHE_PF00205)
- thuA2 (Trehalose utilization protein ThuA): 1 of 5 genomes (RHE_CH03256)
- thuB2 (Trehalose utilization oxidoreductase protein ThuB): 1 of 5 genomes (RHE_CH03255)

Biological process: Trehalose utilization
Effector: Trehalose
Regulator family: LacI
